L-tryptophan biosynthesis in Oleidesulfovibrio alaskensis (strain ATCC BAA-1058 / DSM 17464 / G20) (Desulfovibrio alaskensis)

Class: Amino-acid biosynthesis

Sub-pathway: L-tryptophan from chorismate
Step 2 of 5: Anthranilate phosphoribosyltransferase, gene trpD (Dde_3482), UniProt Q30VM1, EC 2.4.2.18
  N-(5-phospho-beta-D-ribosyl)anthranilate + diphosphate = 5-phospho-alpha-D-ribose 1-diphosphate + anthranilate [RHEA:11768]
  Cofactors: Mg(2+)
  Evidence for the pathway: by sequence model
